FAABTP (transmembrane protein 19)
Signalling relations curated in SPIKE. Organism: Homo sapiens.

Interacts with: BSCL2 (IP) [PMID 16189514]